rep1 regulon
Schizosaccharomyces pombe, Gene Ontology annotations (PomBase)

Regulator gene: SPBC2D10.06, MBF transcription factor activator Rep1

Activated targets (4):
- cdc10 (SPBC336.12c), DNA-binding transcription factor, MBF transcription factor complex subunit Cdc10: target of transcription coactivator activity, mutant phenotype, PMID 11795845
- cdc22 (SPAC1F7.05), ribonucleoside reductase large subunit Cdc22: target of transcription coactivator activity, experiment, PMID 14648198
- rec8 (SPBC29A10.14), meiotic cohesin complex kleisin subunit Rec8: target of transcription coactivator activity, experiment, PMID 14648198
- rec11 (SPCC4E9.01c), meiotic cohesin complex STAG protein Rec11: target of transcription coactivator activity, experiment, PMID 14648198
